Organism: Homo sapiens
Assembly: Heterotetramer

Components:
iron(3+) (CHEBI:29034), 1 copy
zinc(2+) (CHEBI:29105), 1 copy
calcium(2+) (CHEBI:29108), 8 copies
AKAP5 (A-kinase anchor protein 5, UniProt P24588), 1 copy
PPP3CC (Serine/threonine-protein phosphatase 2B catalytic subunit gamma isoform, UniProt P48454), 1 copy
PPP3R1 (Calcineurin subunit B type 1, UniProt P63098), 1 copy
one of CALM1 (Calmodulin-1, UniProt P0DP23), CALM2 (Calmodulin-2, UniProt P0DP24), CALM3 (Calmodulin-3, UniProt P0DP25), 1 copy

EC: 3.1.3.16
Rhea reactions: RHEA:47004, RHEA:20629
Evidence: biological system reconstruction evidence based on inference from background scientific knowledge used in manual assertion (ECO:0005547)
References: PMID 11015619

Complex: Calcineurin-Calmodulin-AKAP5 complex, gamma-R1 variant
Complex Portal accession: CPX-1112
Also called: Calcineurin - AKAP79 complex; CN - AKAP5 complex, gamma variant; PP2B - AKAP5 complex, gamma variant; AKAP5:CALM1:PPP3CC:PPP3R1; AKAP5:CALM2:PPP3CC:PPP3R1; AKAP5:CALM3:PPP3CC:PPP3R1

Calcium-dependent, calmodulin-stimulated protein phosphatase calcineurin in complex with plasma-membrane anchor protein AKAP5. Calcineurin is important for cardiac development and pathophysiology, for nervous-system development and for some of the plastic changes in neurons that are believed to underlie learning and memory. AKAP5 recruits calcineurin to the vicinity of L-type Ca2+ channels for their activation by elevated Ca2+ entering the cell. AKAP5 balances the opposing effects of calcineurin and protein kinase A (PKA) (P17612) on neuronal voltage-gated L-type Ca2+ channels and coordinates the activities of calcineurin, PKA and PKC on a number of other channels and receptors. Despite its atypical PxIxIT calcineurin-recognition motif that confers stronger binding affinity by calcineurin than other substrates it allows for effective disengagement of calcineurin to couple channel activation with downstream signaling events. The calcineurin-AKAP5 complex has been shown to promote NFAT signaling.

Properties: Calcineurin is a heterodimer consisting of calcineurin A (PPP3CC) and calcineurin B (PPP3R1) subunits. Binding of AKAP5 occurs along beta-strand 14 of calcineurin A subunit.

Gene Ontology: protein serine/threonine phosphatase complex (GO:0008287); calmodulin-dependent protein phosphatase activity (GO:0033192); cytosol (GO:0005829); ion channel binding (GO:0044325); positive regulation of calcium ion import across plasma membrane (GO:1905665); positive regulation of calcineurin-NFAT signaling cascade (GO:0070886); protein serine/threonine phosphatase complex (GO:0008287)